Equation: dermatan + n 3'-phosphoadenylyl sulfate = dermatan 4'-sulfate + n adenosine 3',5'-bisphosphate + n H(+)
Participants:
- dermatan: POLYMER:11986; formula H2O(C14H20NO11)n, charge (0)(-1)n; polymer of CHEBI:60059
- n x 3'-phosphoadenylyl sulfate [3'-phosphonato-5'-adenylyl sulfate(4−)]: CHEBI:58339; formula C10H11N5O13P2S, charge -4; SMILES Nc1ncnc2c1ncn2[C@@H]1O[C@H](COP(=O)([O-])OS(=O)(=O)[O-])[C@@H](OP(=O)([O-])[O-])[C@H]1O
- dermatan 4'-sulfate: POLYMER:9965; formula H2O(C14H19NO14S)n, charge (0)(-2)n; polymer of CHEBI:58465
- n x adenosine 3',5'-bisphosphate [adenosine 3',5'-bismonophosphate(4−)]: CHEBI:58343; formula C10H11N5O10P2, charge -4; SMILES Nc1ncnc2c1ncn2[C@@H]1O[C@H](COP(=O)([O-])[O-])[C@@H](OP(=O)([O-])[O-])[C@H]1O
- n x H(+) [hydron]: CHEBI:15378; formula H, charge 1; SMILES [H+]
Status: approved, chemically balanced.

Enzymes curated in Swiss-Prot (2 proteins, 2 organisms):
- Homo sapiens (Human): CHST14 (Q8NCH0; experimental; PMID:11470797, PMID:19661164)
- Mus musculus (Mouse): Chst14 (Q80V53; experimental; PMID:16702220)

Literature: PMID:19661164, PMID:12847091, PMID:11470797, PMID:16702220

Enzyme classification: EC 2.8.2.35, dermatan 4-sulfotransferase
Gene Ontology function: GO:0001537 dermatan 4-sulfotransferase activity
Cross-references: MetaCyc RXN-11555; KEGG R10873
Rhea entry RHEA:48052.
